MetJ regulon
Shewanella halifaxensis HAW-EB4, RegPrecise 3

Biological process: Methionine biosynthesis; Methionine metabolism
Effector: S-adenosylmethionine
Regulator family: MetJ
Regulator locus tag: Shal_0621
Regulog: MetJ - Shewanellaceae
Regulator type: Transcription factor
Regulation mode: repressor
Size: 13 genes in 11 operons
Method: comparative genomics reconstruction; positions are relative to the first gene's start codon

Regulated operons:
Operon metT
  Sites: AAACATCT-(0)-AGACGTCT at -91 (score 7.1); AGACGTCT-(0)-AAATTGAC at -83 (score 5.3)
  metT (Shal_0735): Methionine transporter MetT, NhaC antiporter family
Operon metB-metL
  Sites: GGACGTCT-(0)-AAACGGCT at -103 (score 6.3); AGACGTCC-(0)-AGACATCT at -50 (score 7.2)
  metB (Shal_0622): Cystathionine gamma-synthase (EC 2.5.1.48)
  metL (Shal_0623): Aspartokinase (EC 2.7.2.4) / Homoserine dehydrogenase (EC 1.1.1.3)
Operon COG3126-metA
  Sites: GGACATAT-(0)-AGACTTCC at -48 (score 6); AGACTTCC-(0)-AGATGTCT at -40 (score 6.6); AGATGTCT-(0)-TAATGTAT at -32 (score 5.4)
  COG3126 (Shal_2885): Lipoprotein-related protein
  metA (Shal_2884): Homoserine O-succinyltransferase (EC 2.3.1.46)
Operon metK
  Sites: AGCCGTCT-(0)-AGATGTAG at -60 (score 5.8); AGATGTAG-(0)-ATACTTCT at -52 (score 5.2)
  metK (Shal_0843): S-adenosylmethionine synthetase (EC 2.5.1.6)
Operon metY
  Site: AGACTTCT-(0)-AGATGGCC at -61 (score 6)
  metY (Shal_0737): O-acetylhomoserine sulfhydrylase (EC 2.5.1.49) / O-succinylhomoserine sulfhydrylase (EC 2.5.1.48)
Operon metH
  Sites: GGACGTCT-(0)-ATACGTAT at -128 (score 6.3); ATACGTAT-(0)-AAATGTCC at -120 (score 5.7)
  metH (Shal_3462): 5-methyltetrahydrofolate--homocysteine methyltransferase (EC 2.1.1.13)
Operon metF
  Sites: GGACATAT-(0)-AGACGTCC at -65 (score 6.4); AGACGTCC-(0)-AAACGTCT at -57 (score 7.1)
  metF (Shal_0624): 5,10-methylenetetrahydrofolate reductase (EC 1.5.1.20)
Operon metJ
  Sites: AGATGTCT-(0)-GGACGTCT at -177 (score 7); GGACGTCT-(0)-AAATGTAC at -169 (score 6); AGCCGTTT-(0)-AGACGTCC at -124 (score 6.6)
  metJ (Shal_0621): S-adenosylmethionine-responsive transcriptional repressor MetJ
Operon msrA
  Sites: AGACGTCT-(0)-AGCCATCT at -71 (score 7); AGCCATCT-(0)-AAGTGGCT at -63 (score 5)
  msrA (Shal_2236): Peptide methionine sulfoxide reductase MsrA (EC 1.8.4.11)
Operon btuB
  Sites: AGACATTT-(0)-AACCGTAT at -453 (score 5.8); AACCGTAT-(0)-AGACGTCT at -445 (score 6.5)
  btuB (Shal_3286): TonB-dependent outer membrane transporter for vitamin B12
Operon metC
  Sites: GGCCGTTT-(0)-AGATGTTA at -10 (score 5.1); AGATGTTA-(0)-AGATGGCT at -2 (score 5.3)
  metC (Shal_1732): Cystathionine beta-lyase (EC 4.4.1.8)
